Iron-sulfur cluster biosynthesis in Methylobacillus flagellatus (strain ATCC 51484 / DSM 6875 / VKM B-1610 / KT)

Class: Cofactor biosynthesis

Member: Cysteine desulfurase IscS, gene iscS (Mfla_0808), UniProt Q1H361, EC 2.8.1.7
  (sulfur carrier)-H + L-cysteine = (sulfur carrier)-SH + L-alanine [RHEA:43892]
  Cofactors: pyridoxal 5'-phosphate
  Location: Cytoplasm
  Evidence for the pathway: by sequence model
